KEGG pathway: Biosynthesis of secondary metabolites (part 4 of 8)

1725 reactions in ModelSEED biochemistry, ordered through shared intermediates.

628. rxn03215 | (S)-cis-N-methylstylopine,NADPH:oxygen oxidoreductase (14-hydroxylating) | NADPH + O2 + (S)-cis-N-methylstylopine => H2O + NADP + Protopine | EC 1.14.13.37
629. rxn03216 | R04701 | 6-Hydroxyprotopine => 2 H2O + Dihydrosanguinarine
630. rxn03217 | dihydrosanguinarine,NADPH:oxygen oxidoreductase (10-hydroxylating) | NADPH + O2 + H+ + Dihydrosanguinarine => H2O + NADP + 10-Hydroxydihydrosanguinarine | EC 1.14.13.56
631. rxn03219 | S-Adenosyl-L-methionine:12-hydroxydihydrochelirubine 12-O-methyltransferase | S-Adenosyl-L-methionine + 12-Hydroxychelirubine <=> S-Adenosyl-homocysteine + H+ + Dihydromacarpine | EC 2.1.1.120
632. rxn03221 | S-Adenosyl-L-methionine:10-hydroxydihydrosanguinarine 10-O-methyltransferase | S-Adenosyl-L-methionine + 10-Hydroxydihydrosanguinarine <=> S-Adenosyl-homocysteine + H+ + Dihydrochelirubine | EC 2.1.1.119
633. rxn03222 | Dihydrochelirubine,NADPH:oxygen oxidoreductase (12-hydroxylating) | NADPH + O2 + H+ + Dihydrochelirubine => H2O + NADP + 12-Hydroxychelirubine | EC 1.14.13.57
634. rxn03224 | S-adenosyl-L-methionine:3-hexaprenyl-4,5-dihydroxylate O-methyltransferase | S-Adenosyl-L-methionine + 3-Hexaprenyl-4,5-dihydroxybenzoate <=> S-Adenosyl-homocysteine + H+ + 3-Hexaprenyl-4-hydroxy-5-methoxybenzoate | EC 2.1.1.114
635. rxn03231 | Acetyl-CoA:salutaridinol 7-O-acetyltransferase | Acetyl-CoA + Salutaridinol <=> CoA + Salutaridinol acetate | EC 2.3.1.150
636. rxn03261 | dihydromacarpine:oxygen oxidoreductase | O2 + H+ + Dihydromacarpine => H2O2 + Macarpine | EC 1.5.3.12
637. rxn03326 | L-2-aminohexanedioate:L-cysteine:L-valine ligase (AMP-forming, valine-inverting) | H2O + 3 ATP + L-Cysteine + L-Valine + L-2-Aminoadipate => 3 PPi + 3 AMP + 3 H+ + ACV | EC 6.3.2.26
638. rxn03327 | R04872 | O2 + ACV => 2 H2O + Isopenicillin N | EC 1.21.3.1
639. rxn03351 | UDP-L-rhamnose:flavonol-3-O-D-glucoside L-rhamnosyltransferase | UDP-L-rhamnose + Isotrifoliin <=> UDP + H+ + Rutin | EC 2.4.1.159; dG'0 -5.3 +/- 0.6 kcal/mol (eQuilibrator)
640. rxn03353 | flavanone,NADPH:oxygen oxidoreductase | NADPH + O2 + H+ + Eriodictyol => H2O + NADP + Dihydrotricetin | EC 1.14.13.88
641. rxn03390 | R04982 | O2 + 2-Hexaprenyl-6-methoxyphenol => H2O + 2-Hexaprenyl-6-methoxy-1,4-benzoquinone | EC 1.14.13.-
642. rxn03391 | R04983 | S-Adenosyl-L-methionine + 2-Hexaprenyl-6-methoxy-1,4-benzoquinone <=> S-Adenosyl-homocysteine + H+ + 2-Hexaprenyl-3-methyl-6-methoxy-1,4-benzoquinone | EC 2.1.1.201
643. rxn03392 | R04984 | NADPH + O2 + 2-Hexaprenyl-3-methyl-6-methoxy-1,4-benzoquinone => H2O + NADP + 2-Hexaprenyl-3-methyl-5-hydroxy-6-methoxy-1,4-benzoquinone | EC 1.14.13.-
644. rxn03393 | 3-octaprenyl-4-hydroxybenzoate carboxy-lyase | H+ + 3-Octaprenyl-4-hydroxybenzoate => CO2 + 2-Octaprenylphenol | EC 4.1.1.-
645. rxn03394 | R04987 | NADPH + O2 + H+ + 2-Octaprenylphenol => H2O + NADP + 2-Octaprenyl-6-hydroxyphenol | EC 1.14.13.-
646. rxn03395 | S-adenosyl-L-methionine:3-(all-trans-octaprenyl)benzene-1,2-diol 2-O-methyltransferase | S-Adenosyl-L-methionine + 2-Octaprenyl-6-hydroxyphenol <=> S-Adenosyl-homocysteine + H+ + 2-Octaprenyl-6-methoxyphenol | EC 2.1.1.222
647. rxn03396 | R04989 | NADPH + O2 + 2-Octaprenyl-6-methoxyphenol => H2O + NADP + H+ + 2-Octaprenyl-6-methoxy-1,4-benzoquinone | EC 1.14.13.-
648. rxn03397 | UDP-L-rhamnose:flavonol-3-O-D-glucoside L-rhamnosyltransferase | S-Adenosyl-L-methionine + 2-Octaprenyl-6-methoxy-1,4-benzoquinone <=> S-Adenosyl-homocysteine + H+ + 2-Octaprenyl-3-methyl-6-methoxy-1,4-benzoquinone | EC 2.1.1.201
649. rxn03402 | beta-D-Glucosyl-2-coumarinate glucohydrolase | D-Glucose + 2-Coumarinate => H2O + beta-D-Glucosyl-2-coumarinate | EC 3.2.1.21; dG'0 -13.8 +/- 0.4 kcal/mol (eQuilibrator)
650. rxn03411 | leucocyanidin,2-oxoglutarate:oxygen oxidoreductase | O2 + 2-Oxoglutarate + Resivit => 2 H2O + CO2 + Succinate + H+ + IdB 1027 | EC 1.14.11.-, 1.14.11.19
651. rxn03412 | leucocyanidin,2-oxoglutarate:oxygen oxidoreductase | O2 + 2-Oxoglutarate + Leucodelphinidin => 2 H2O + CO2 + Succinate + H+ + Ephdine | EC 1.14.11.-, 1.14.11.19
652. rxn03414 | flavanone,2-oxoglutarate:oxygen oxidoreductase (3-hydroxylating) | O2 + 2-Oxoglutarate + Dihydrotricetin => CO2 + Succinate + Ampelopsin | EC 1.14.11.9
653. rxn03436 | (S)-2-Aceto-2-hydroxybutanoate:NADP+ oxidoreductase (isomerizing) | 2-Aceto-2-hydroxybutanoate <=> (R)-3-Hydroxy-3-methyl-2-oxopentanoate | EC 1.1.1.86, 5.4.99.3; dG'0 0.0 +/- 0.0 kcal/mol (eQuilibrator)
654. rxn03449 | R05089 | Iridodial => Iridotrial
655. rxn03450 | R05090 | Iridotrial => Deoxyloganin
656. rxn03452 | ent-Copalyl-diphosphate diphosphate-lyase | Copalyl diphosphate <=> PPi + ent-Kaurene | EC 4.2.3.19
657. rxn03472 | S-Adenosyl-L-methionine:(RS)-norcoclaurine 6-O-methyltransferase | S-Adenosyl-L-methionine + (S)-Norcoclaurine <=> S-Adenosyl-homocysteine + H+ + (S)-Coclaurine | EC 2.1.1.128
658. rxn03474 | R05125 | Codeinone <=> Neopinone
659. rxn03475 | thebaine,2-oxoglutarate:oxygen oxidoreductase (6-O-demethylating) | Neopinone <=> Thebaine | EC 1.14.11.31
660. rxn03476 | thebaine,2-oxoglutarate:oxygen oxidoreductase (3-O-demethylating) | Thebaine <=> Oripavine | EC 1.14.11.32
661. rxn03477 | R05128 | H+ + Niacin + Piperideine => CO2 + Anabasine
662. rxn03478 | R05129 | H2O + Acetoacetyl-CoA + Piperideine => CoA + CO2 + Pelletierine
663. rxn03479 | R05130 | Piperideine + Pelletierine <=> Anapheline
664. rxn03526 | S-Adenosyl-L-methionine:(RS)-1-benzyl-1,2,3,4-tetrahydroisoquinolie N- methyltransferase | S-Adenosyl-L-methionine + (S)-Norreticuline <=> S-Adenosyl-homocysteine + H+ + (+)-Reticuline | EC 2.1.1.115
665. rxn03529 | S-Adenosyl-L-methionine:(RS)-norcoclaurine 6-O-methyltransferase | S-Adenosyl-L-methionine + (S)-Norlaudanosoline <=> S-Adenosyl-homocysteine + H+ + (S)-6-O-Methylnorlaudanosoline | EC 2.1.1.128
666. rxn03544 | R05229 | O2 + 2-Oxoglutarate + DAOC => CO2 + Succinate + Deacetylcephalosporin C | EC 1.14.11.26
667. rxn03545 | R05230 | Carbamoylphosphate + Deacetylcephalosporin C => Phosphate + O-Carbamoyl-deacetylcephalosporin C | EC 2.1.3.7
668. rxn03582 | R05270 | O2 + 6-Deoxyerythronolide B <=> Erythronolide B | EC 1.14.-.-
669. rxn03613 | penicillin-N,2-oxoglutarate:oxygen oxidoreductase (ring-expanding) | O2 + 2-Oxoglutarate + Penicillin N => H2O + CO2 + Succinate + DAOC | EC 1.14.20.1
670. rxn03614 | R05302 | O2 + 2-Oxoglutarate + O-Carbamoyl-deacetylcephalosporin C => CO2 + Succinate + 7a-Hydroxy-o-carbamoyl-deacetylcephalosporin C
671. rxn03615 | R05303 | S-Adenosyl-L-methionine + 7a-Hydroxy-o-carbamoyl-deacetylcephalosporin C <=> S-Adenosyl-homocysteine + H+ + Cephamycin C
672. rxn03646 | carotenoid beta-end group lyase (decyclizing) | Lycopene => gamma-Carotene | EC 5.5.1.19
673. rxn03658 | amidinoproclavaminate amidinohydrolase | H2O + Amidinoproclavaminate => Urea + Proclavaminate | EC 3.5.3.22
674. rxn03756 | 4-keto-anhydrotetracycline:FADH2 oxidoreductase (7-halogenating) | H2O2 + 2 Cl- + 2 4-Dedimethylamino-4-oxo-anhydrotetracycline => 2 H2O + 2 4-Dedimethylamine-4-oxo-anhydro-7-Cl-tetracycline | EC 1.14.14.-
675. rxn03758 | R05459 | NADPH + H+ + 12-Dehydrotetracycline <=> NADP + Tetracycline
676. rxn03762 | R05465 | L-Arginine + Glyceraldehyde3-phosphate => Phosphate + H+ + L-N2-(2-Carboxyethyl)arginine | EC 2.5.1.66
677. rxn03763 | deoxyamidinoproclavaminate,2-oxoglutarate:oxygen oxidoreductase (3-hydroxylating) | O2 + 2-Oxoglutarate + Deoxyamidinoproclavaminate => CO2 + Succinate + Amidinoproclavaminate | EC 1.14.11.21
678. rxn03764 | L-N2-(2-carboxyethyl)arginine cyclo-ligase (AMP-forming) | ATP + L-N2-(2-Carboxyethyl)arginine => PPi + AMP + H+ + Deoxyamidinoproclavaminate | EC 6.3.3.4
679. rxn03765 | proclavaminate,2-oxoglutarate:oxygen oxidoreductase (cyclyzing) | O2 + 2-Oxoglutarate + Proclavaminate => H2O + CO2 + Succinate + Dihydroclavaminate | EC 1.14.11.21
680. rxn03766 | dihydroclavaminate,2-oxoglutarate:oxygen oxidoreductase (desaturating) | O2 + 2-Oxoglutarate + Dihydroclavaminate => H2O + CO2 + Succinate + Clavaminate | EC 1.14.11.21
681. rxn03767 | R05470 | Clavaminate => Clavulanate-9-aldehyde
682. rxn03808 | R05519 | O2 + Abomacetin => H2O + Erythromycin E
683. rxn03809 | S-adenosyl-L-methionine:erythromycin-C 3''-O-methyltransferase | S-Adenosyl-homocysteine + H+ + Abomacetin <=> S-Adenosyl-L-methionine + Erythromycin C | EC 2.1.1.254
684. rxn03810 | erythromycin-B,NADPH:oxygen oxidoreductase (12-hydroxylating) | Abomacetin <=> Erythromycin B | EC 1.14.13.154
685. rxn03811 | erythromycin-D,NADPH:oxygen oxidoreductase (12-hydroxylating) | Erythromycin C <=> Erythromycin D | EC 1.14.13.154
686. rxn03819 | dTDP-L-mycarose:erythronolide-B 3-O-alpha-mycarosyltransferase | H+ + dTDP + 3-O-Mycarosylerythronolide B <=> dTDP-beta-L-mycarose + Erythronolide B | EC 2.4.1.-, 2.4.1.328; dG'0 4.0 +/- 0.7 kcal/mol (eQuilibrator)
687. rxn03821 | S-adenosyl-L-methionine:erythromycin-D 3''-O-methyltransferase | S-Adenosyl-homocysteine + H+ + Erythromycin B <=> S-Adenosyl-L-methionine + Erythromycin D | EC 2.1.1.254
688. rxn03836 | R05547 | L-Arginine + N1-Amidinostreptamine 6-phosphate <=> Ornithine + H+ + Streptidine 6-phosphate
689. rxn03893 | all-trans-octaprenyl-diphosphate:4-hydroxybenzoate 3-octaprenyltransferase | 4-Hydroxybenzoate + Farnesylfarnesylgeraniol => PPi + 3-Octaprenyl-4-hydroxybenzoate | EC 2.5.1.-, 2.5.1.39
690. rxn03894 | R05616 | 4-Hydroxybenzoate + all-trans-Hexaprenyl diphosphate => PPi + 3-Hexaprenyl-4-hydroxybenzoate | EC 2.5.1.-, 2.5.1.39
691. rxn03895 | chlorophyll chlorophyllidohydrolase | H2O + Chlorophyll a <=> 2 H+ + Phytol + Chlorophyllide | EC 3.1.1.14
692. rxn03908 | ATP:4-(Cytidine 5'-diphospho)-2-C-methyl-D-erythritol 2-phosphotransferase | ATP + 4--cytidine5-diphospho-2-C-methyl-D-erythritol <=> ADP + H+ + 2-phospho-4--cytidine5-diphospho-2-C-methyl-D-erythritol | EC 2.7.1.148
693. rxn03909 | 1-Deoxy-D-xylulose-5-phosphate pyruvate-lyase (carboxylating) | Pyruvate + H+ + Glyceraldehyde3-phosphate <=> CO2 + 1-deoxy-D-xylulose5-phosphate | EC 2.2.1.7; dG'0 -8.1 +/- 1.3 kcal/mol (Group contribution)
694. rxn03942 | R05672 | Acetyl-CoA + N6,N6,O-Trimethylpuromycin-5'-phosphate <=> CoA + H+ + N-Acetyl-N6,N6,O-tridemethylpuromycin-5'-phosphate | EC 2.3.-.-; dG'0 -4.6 +/- 0.6 kcal/mol (eQuilibrator)
695. rxn03943 | R05673 | S-Adenosyl-L-methionine + N-Acetyl-N6,N6,O-tridemethylpuromycin-5'-phosphate <=> S-Adenosyl-homocysteine + H+ + N-Acetyl-N6,O-didemethylpuromycin-5'-phosphate | EC 2.-.-.-
696. rxn03944 | R05674 | S-Adenosyl-L-methionine + N-Acetyl-N6,O-didemethylpuromycin-5'-phosphate <=> S-Adenosyl-homocysteine + H+ + N-Acetyl-O-demethylpuromycin-5'-phosphate | EC 2.-.-.-
697. rxn03947 | R05677 | H2O + N-Acetylpuromycin <=> Acetate + Puromycin | dG'0 -3.3 +/- 0.6 kcal/mol (eQuilibrator)
698. rxn03989 | leucocyanidin,2-oxoglutarate:oxygen oxidoreductase | O2 + 2-Oxoglutarate + Resivit => H2O + CO2 + Succinate + Taxifolin | EC 1.14.11.19
699. rxn03993 | (Z)-4-hydroxyphenylacetaldehyde-oxime,NADPH:oxygen oxidoreductase | NADPH + O2 + H+ + (Z)-4-Hydroxyphenylacetaldehyde-oxime => 2 H2O + NADP + (S)-4-Hydroxymandelonitrile | EC 1.14.13.68
700. rxn03996 | sterol,NADPH:oxygen oxidoreductase (14-methyl cleaving) | 3 NADPH + 3 O2 + 2 H+ + Obtusifoliol => 4 H2O + 3 NADP + Formate + delta8,14 -Sterol | EC 1.14.13.70
701. rxn03997 | N-methylcoclaurine 3'-hydroxylase | NADPH + O2 + H+ + (S)-N-Methylcoclaurine => H2O + NADP + (S)-3'-Hydroxy-N-methylcoclaurine | EC 1.14.13.71
702. rxn04007 | deacetylisoipecoside dopamine-lyase | Secologanin + Dopamine => H2O + Deacetylisoipecoside | EC 4.3.3.3
703. rxn04018 | geranyl-diphosphate diphosphate-lyase [cyclizing, (-)-alpha-pinene-forming] | Geranyldiphosphate => PPi + alpha-Pinene | EC 4.2.3.119
704. rxn04019 | geranyl-diphosphate diphosphate-lyase [cyclizing, (-)-beta-pinene-forming] | Geranyldiphosphate => PPi + beta-Pinene | EC 4.2.3.120
705. rxn04024 | trans-feruloyl-CoA hydro-lyase | H2O + Feruloyl-CoA <=> 4-Hydroxy-3-methoxyphenyl-beta-hydroxypropionyl-CoA | EC 4.2.1.101; dG'0 -0.6 +/- 0.4 kcal/mol (eQuilibrator)
706. rxn04025 | 3-hydroxy-3-(4-hydroxy-3-methoxyphenyl)propionyl-CoA:vanillin lyase (acetyl-CoA-forming) | 4-Hydroxy-3-methoxyphenyl-beta-hydroxypropionyl-CoA <=> Acetyl-CoA + Vanillin | EC 4.1.2.41; dG'0 0.4 +/- 0.3 kcal/mol (eQuilibrator)
707. rxn04028 | S-adenosyl-L-methionine:24-methylenelophenol C-methyltransferase | S-Adenosyl-L-methionine + 24-Methylene lophenol <=> S-Adenosyl-homocysteine + H+ + 24-Ethylidene lophenol | EC 2.1.1.143
708. rxn04034 | limonene-1,2-epoxide hydrolase | H2O + Limonene oxide <=> Limonene-1,2-diol | EC 3.3.2.8
709. rxn04057 | R05824 | 4,21-Dehydrocorynantheine aldehyde <=> 4,21-Dehydrogeissoschizine | dG'0 -14.0 +/- 0.7 kcal/mol (eQuilibrator)
710. rxn04058 | polyneuridine aldehyde hydrolase (decarboxylating) | H2O + Polyneuridine aldehyde <=> CO2 + Methanol + 16-Epivellosimine | EC 3.1.1.78
711. rxn04059 | R05826 | 16-Epivellosimine <=> Vellosimine
712. rxn04065 | 7-deoxyloganate,NADPH:oxygen oxidoreductase (7a-hydroxylating) | NADPH + O2 + H+ + 7-Deoxyloganate => H2O + NADP + Loganate | EC 1.14.13.74
713. rxn04066 | loganate:oxygen oxidoreductase (ring cleaving) | NADPH + O2 + H+ + Loganate => 2 H2O + NADP + Secologanate | EC 1.3.3.9
714. rxn04078 | R05846 | 4,21-Dehydrogeissoschizine => H+ + Cathenamine
715. rxn04079 | R05847 | NADPH + 2 H+ + Cathenamine <=> NADP + Ajmalicine
716. rxn04080 | R05848 | NADPH + 2 H+ + Cathenamine <=> NADP + Tetrahydroalstonine
717. rxn04081 | R05849 | Ajmalicine => 5 H+ + Serpentine
718. rxn04083 | R05852 | 3 H+ + 4,21-Dehydrogeissoschizine <=> Stemmadenine
719. rxn04084 | rxn04084 | H+ + Stemmadenine <=> H2O + Tabersonine
720. rxn04085 | rxn04085 | Stemmadenine <=> H2O + Catharanthine
721. rxn04089 | R05858 | H+ + Vindoline + Catharanthine <=> 3',4'-Anhydrovinblastine
722. rxn04097 | R05866 | NADPH + O2 + H+ + Tabersonine => H2O + NADP + Lochnericine
723. rxn04100 | rxn04100 | H2O + Tabersonine <=> Minovincinine
724. rxn04101 | R05870 | Acetyl-CoA + Minovincinine <=> CoA + Echitovenine
725. rxn04103 | R05872 | Tabersonine => 19-Hydroxytabersonine
726. rxn04104 | R05873 | 4,21-Dehydrogeissoschizine <=> 19-epi-Cathenamine
727. rxn04105 | R05874 | NADPH + H+ + 19-epi-Cathenamine <=> NADP + 19-epi-Ajmalicine
728. rxn04106 | acyl-CoA:16-epivellosimine O-acetyltransferase (cyclizing) | Acetyl-CoA + 16-Epivellosimine <=> CoA + Vinorine | EC 2.3.1.160
729. rxn04107 | vinorine ,NADPH:oxygen oxidoreductase (21a-hydroxylating) | NADPH + O2 + H+ + Vinorine => H2O + NADP + Vomilenine | EC 1.14.13.75
730. rxn04108 | 1,2-dihydrovomilenine:NADP+ oxidoreductase | NADP + 1,2-Dihydrovomilenine <=> NADPH + H+ + Vomilenine | EC 1.5.1.32
731. rxn04111 | R05881 | S-Adenosyl-L-methionine + Norajmaline <=> S-Adenosyl-homocysteine + Ajmaline
732. rxn04112 | UDP-glucose:vomilenine 21-O-beta-D-glucosyltransferase | UDP-glucose + Vomilenine <=> UDP + H+ + Raucaffricine | EC 2.4.1.219
733. rxn04113 | isopentenyl-diphosphate:NAD(P)+ oxidoreductase | NADPH + H+ + 1-Hydroxy-2-methyl-2-butenyl 4-diphosphate => H2O + NADP + Isopentenyldiphosphate | EC 1.17.1.2
734. rxn04115 | R05886 | Tabersonine => Lochnerinine
735. rxn04120 | R05891 | Protoemetine => Deacetylisoipecoside
736. rxn04134 | (+)-trans-carveol: NAD+ oxidoreductase | NAD + (+)-trans-Carveol <=> NADH + H+ + Carvol | EC 1.1.1.275; dG'0 2.2 +/- 0.4 kcal/mol (eQuilibrator)
737. rxn04135 | (R)-limonene,NADPH: oxygen oxidoreductase (6-hydroxylating) | NADPH + O2 + H+ + (+)-Limonene => H2O + NADP + (+)-trans-Carveol | EC 1.14.13.80, 1.14.14.53
738. rxn04136 | geranyldiphosphate diphosphate lyase [(+)-(R)-limonene-forming] | Geranyldiphosphate => PPi + (+)-Limonene | EC 4.2.3.20
739. rxn04139 | 2-Octaprenyl-3-methyl-6-methoxy-1,4-benzoquinone ,NADPH2:oxygen oxidoreductase | NADPH + O2 + H+ + 2-Octaprenyl-3-methyl-6-methoxy-1,4-benzoquinone => H2O + NADP + 2-Octaprenyl-3-methyl-5-hydroxy-6-methoxy-1,4-benzoquinone | EC 1.14.13.-
740. rxn04152 | magnesium-protoporphyrin-IX 13-monomethyl ester,NADPH:oxygen oxidoreductase (hydroxylating) | NADPH + O2 + H+ + Mg-Protoporphyrin IX 13-monomethyl ester => H2O + NADP + 13(1)-Hydroxy-Mg-protoporphyrin IX 13-monomethyl ester | EC 1.14.13.81
741. rxn04153 | magnesium-protoporphyrin-IX 13-monomethyl ester,NADPH:oxygen oxidoreductase (hydroxylating) | NADPH + O2 + H+ + 13(1)-Hydroxy-Mg-protoporphyrin IX 13-monomethyl ester => 2 H2O + NADP + 13(1)-Oxo-Mg-protoporphyrin IX 13-monomethyl ester | EC 1.14.13.81
742. rxn04154 | magnesium-protoporphyrin-IX 13-monomethyl ester,NADPH:oxygen oxidoreductase (hydroxylating) | NADPH + O2 + H+ + 13(1)-Oxo-Mg-protoporphyrin IX 13-monomethyl ester => 2 H2O + NADP + Divinylprotochlorophyllide | EC 1.14.13.81
743. rxn04158 | R06271 | 2 H+ + Divinylprotochlorophyllide <=> Protochlorophyllide
744. rxn04160 | ATP-dependent ferredoxin:protochlorophyllide-a 7,8-oxidoreductase | H2O + ATP + H+ + Protochlorophyllide <=> ADP + Phosphate + Chlorophyllide | EC 1.18.-.-, 1.3.7.7
745. rxn04161 | chlorophyllide-a:phytyl-diphosphate phytyltransferase | 2 H+ + Chlorophyllide + Phytyl diphosphate <=> PPi + Chlorophyll a | EC 2.5.1.62
746. rxn04165 | ent-kaur-16-ene,NADPH:oxygen oxidoreductase (hydroxylating) | NADPH + O2 + H+ + ent-Kaurene => H2O + NADP + Kaurenol | EC 1.14.13.78
747. rxn04166 | ent-Kaur-16-ene,NADPH:oxygen oxidoreductase (hydroxylating) | NADPH + O2 + H+ + Kaurenol => 2 H2O + NADP + Kaurenal | EC 1.14.13.78
748. rxn04167 | ent-Kaur-16-ene,NADPH:oxygen oxidoreductase (hydroxylating) | NADPH + O2 + Kaurenal => H2O + NADP + Kaurenic acid | EC 1.14.13.78
749. rxn04168 | ent-Kaur-16-en-19-oate,NADPH:oxygen oxidoreductase (hydroxylating) | NADPH + O2 + H+ + Kaurenic acid => H2O + NADP + (-)-Kaur-16-en-7beta-ol-19-oic acid | EC 1.14.13.79
750. rxn04169 | ent-Kaur-16-en-19-oate,NADPH:oxygen oxidoreductase (hydroxylating) | NADPH + O2 + H+ + (-)-Kaur-16-en-7beta-ol-19-oic acid => 2 H2O + NADP + Gibberellin A12 aldehyde | EC 1.14.13.79
751. rxn04171 | ent-Kaur-16-en-19-oate,NADPH:oxygen oxidoreductase (hydroxylating) | NADPH + O2 + Gibberellin A12 aldehyde => H2O + NADP + Gibberellin A12 | EC 1.14.13.79
752. rxn04174 | ent-Copalyl-diphosphate diphosphate-lyase [ent-sandaracopimara-8(14),15-diene-forming] | Copalyl diphosphate => PPi + (+)-Sandaracopimaradiene | EC 4.2.3.18, 4.2.3.29
753. rxn04175 | Copalyl-diphosphate diphosphate-lyase (cyclizing) | Copalyl diphosphate => PPi + Abietadiene | EC 4.2.3.18
754. rxn04176 | ent-Copalyl-diphosphate diphosphate-lyase [ent-abieta-8(14),12-diene-forming] | Copalyl diphosphate => PPi + Levopimaradiene | EC 4.2.3.-, 4.2.3.32
755. rxn04177 | ent-Copalyl-diphosphate diphosphate-lyase [ent-abieta-8(14),12-diene-forming] | Copalyl diphosphate => PPi + Neoabietadiene | EC 4.2.3.-, 4.2.3.32
756. rxn04178 | ent-Copalyl-diphosphate diphosphate-lyase [ent-abieta-8(14),12-diene-forming] | Copalyl diphosphate => PPi + Palustradiene | EC 4.2.3.-, 4.2.3.32
757. rxn04179 | Geranylgeranyl-diphosphate diphosphate-lyase (cyclizing, taxadiene forming) | Geranylgeranyl diphosphate => PPi + Taxa-4,11-diene | EC 4.2.3.17
758. rxn04181 | Taxa-4(20),11-dien-5alpha-ol,NADPH:oxygen oxidoreductase (13alpha-hyroxylating) | NADPH + O2 + H+ + Taxa-4(20),11(12)-dien-5alpha-ol => H2O + NADP + Taxa-4(20),11(12)-dien-5alpha,13alpha-diol | EC 1.14.13.77
759. rxn04183 | Benzoyl-CoA:taxan-2alpha-ol O-benzoyltransferase | Benzoyl-CoA + 10-Deacetyl-2-debenzoylbaccatin III <=> CoA + 10-Deacetylbaccatin III | EC 2.3.1.166; dG'0 0.2 +/- 0.6 kcal/mol (eQuilibrator)
760. rxn04184 | Acetyl-CoA:taxan-10beta-ol O-transferase | Acetyl-CoA + 10-Deacetylbaccatin III <=> CoA + Baccatin III | EC 2.3.1.167; dG'0 1.7 +/- 0.6 kcal/mol (eQuilibrator)
761. rxn04185 | 9alpha-Copalyl-diphosphate lyase (decyclizing) | Geranylgeranyl diphosphate => syn-Copalyl diphosphate | EC 5.5.1.14
762. rxn04186 | 9alpha-Copalyl-diphosphate diphosphate-lyase (aphidicolan-16beta-ol-forming) | Aphidicolan-16beta-ol => syn-Copalyl diphosphate | EC 4.2.3.42
763. rxn04189 | R06316 | Aphidicolan-16beta-ol => Aphidicolin
764. rxn04191 | R06318 | Taxa-4(20),11(12)-dien-5alpha,13alpha-diol => 10-Deacetyl-2-debenzoylbaccatin III
765. rxn04195 | (gibberellin-44),2-oxoglutarate:oxygen oxidoreductase | O2 + 2-Oxoglutarate + Gibberellin A12 => CO2 + Succinate + Gibberellin A15 open lactone | EC 1.14.11.-, 1.14.11.12
766. rxn04196 | (gibberellin-44),2-oxoglutarate:oxygen oxidoreductase | O2 + 2-Oxoglutarate + Gibberellin A15 open lactone => H2O + CO2 + Succinate + Gibberellin A24 | EC 1.14.11.-, 1.14.11.12
767. rxn04197 | R06324 | Gibberellin A14 => Gibberellin A37 open lactone
768. rxn04198 | R06325 | Gibberellin A37 open lactone <=> 2 H+ + Gibberellin A36
769. rxn04199 | (gibberellin-44),2-oxoglutarate:oxygen oxidoreductase | Gibberellin A24 => CO2 + Gibberellin A9 | EC 1.14.11.12
770. rxn04200 | R06327 | Gibberellin A36 => CO2 + Gibberellin A4
771. rxn04205 | R06332 | Gibberellin A9 <=> Gibberellin 20
772. rxn04206 | R06333 | Gibberellin A12 => Gibberellin A14
773. rxn04207 | R06334 | Gibberellin A15 open lactone => Gibberellin A37 open lactone
774. rxn04208 | R06335 | O2 + 2-Oxoglutarate + Gibberellin A24 => CO2 + Succinate + Gibberellin A36 | EC 1.14.11.-
775. rxn04209 | (gibberellin-20),2-oxoglutarate:oxygen oxidoreductase (3beta-hydroxylating) | O2 + 2-Oxoglutarate + Gibberellin A9 => CO2 + Succinate + Gibberellin A4 | EC 1.14.11.-, 1.14.11.15
776. rxn04224 | Abietadiene,NADPH:oxygen oxidoreductase (18-hydroxylating) | Abietadiene => Abietol | EC 1.14.13.108
777. rxn04225 | R06352 | Levopimaradiene => Levopimarinol | EC 1.14.13.-
778. rxn04226 | R06353 | Neoabietadiene => Neoabietol | EC 1.14.13.-
779. rxn04227 | Abietadienol,NADPH:oxygen oxidoreductase (18-hydroxylating) | Abietol => 2 H+ + Abietal | EC 1.14.13.109; dG'0 -6.6 +/- 0.5 kcal/mol (eQuilibrator)
780. rxn04228 | R06355 | Levopimarinol => 2 H+ + Levopimarinal | EC 1.14.13.-; dG'0 -6.6 +/- 0.5 kcal/mol (eQuilibrator)
781. rxn04229 | R06356 | Neoabietol => 2 H+ + Neoabietal | EC 1.14.13.-; dG'0 -6.6 +/- 0.5 kcal/mol (eQuilibrator)
782. rxn04230 | Abietadienal:NAD+ oxidoreductase | Abietal => Abietate | EC 1.2.1.74
783. rxn04231 | R06358 | Levopimarinal => L-Pimaric acid
784. rxn04232 | R06359 | Neoabietal => Neoabietic acid
785. rxn04233 | R06365 | O-1,4-alpha-L-Dihydrostreptosyl-streptidine 6-phosphate + NDP-N-methyl-L-glucosamine <=> NDP + Dihydrostreptomycin 6-phosphate
786. rxn04234 | Aldehyde:NAD+ oxidoreductase | H2O + NAD + Perillaldehyde => NADH + 2 H+ + Perillic acid | EC 1.2.1.3; dG'0 -8.6 +/- 0.4 kcal/mol (eQuilibrator)
787. rxn04235 | perillic acid:CoA ligase (ADP-forming) | ATP + CoA + Perillic acid <=> ADP + Phosphate + Perillyl-CoA | EC 6.2.1.-; dG'0 0.7 +/- 0.4 kcal/mol (eQuilibrator)
788. rxn04236 | perillic acid:CoA ligase (AMP-forming) | ATP + CoA + Perillic acid <=> PPi + AMP + Perillyl-CoA | EC 6.2.1.-; dG'0 -2.8 +/- 0.4 kcal/mol (eQuilibrator)
789. rxn04238 | R06371 | H2O + 4-Isopropenyl-2-oxy-cyclohexanecarboxyl-CoA <=> H+ + 3-Isopropenylpimelyl-CoA | EC 3.7.1.-
790. rxn04239 | carvone reductase | (1R,4S)-Iso-dihydrocarvone => 2 H+ + Carvol | EC 1.3.99.25; dG'0 -14.8 +/- 0.7 kcal/mol (eQuilibrator)
791. rxn04253 | NADPH:oxygen oxidoreductase | (1R,4S)-Iso-dihydrocarvone => (4S,7R)-4-Isopropenyl-7-methyl-2-oxo-oxepanone | EC 1.14.13.105
792. rxn04261 | R06395 | (3S)-6-Hydroxy-3-isopropenyl-heptanoate => 2 H+ + (3S)-3-Isopropenyl-6-oxoheptanoate | dG'0 -7.1 +/- 0.5 kcal/mol (eQuilibrator)
793. rxn04262 | (3R)-3-isopropenyl-6-oxoheptanoate:CoA ligase (ADP-forming) | ATP + CoA + (3R)-3-Isopropenyl-6-oxoheptanoate <=> ADP + Phosphate + (3R)-3-Isopropenyl-6-oxoheptanoyl-CoA | EC 6.2.1.-; dG'0 0.7 +/- 0.4 kcal/mol (eQuilibrator)
794. rxn04263 | R06397 | (3S)-3-Isopropenyl-6-oxoheptanoate => (3S)-3-Isopropenyl-6-oxoheptanoyl-CoA | EC 6.2.1.-
795. rxn04264 | limonene 1,2-monooxygenase | NADH + O2 + H+ + (+)-Limonene => H2O + NAD + Limonene oxide | EC 1.14.13.107
796. rxn04265 | (1S,2S,4R)-menth-8-ene-1,2-diol:NAD+ 2-oxidoreductase | Limonene-1,2-diol => 2 H+ + (1S,4R)-1-Hydroxy-2-oxolimonene | EC 1.1.1.297; dG'0 -11.3 +/- 0.6 kcal/mol (eQuilibrator)
797. rxn04266 | (1S,4R)-1-hydroxymenth-8-en-2-one,NADPH:oxygen oxidoreductase | NADPH + O2 + (1S,4R)-1-Hydroxy-2-oxolimonene => H2O + NADP + (3R)-3-Isopropenyl-6-oxoheptanoate | EC 1.14.13.105
798. rxn04268 | Pinocarveol dehydrogenase | Pinocarveol => 2 H+ + Pinocarvone | EC 1.1.-.-; dG'0 -11.3 +/- 0.6 kcal/mol (eQuilibrator)
799. rxn04280 | (+)-cis-Isopulegone isomerase | (+)-cis-Isopulegone => Pulegone | dG'0 -14.0 +/- 0.7 kcal/mol (eQuilibrator)
800. rxn04281 | (-)-menthone:NADP+ oxidoreductase | l-Menthone => 2 H+ + Pulegone | EC 1.3.1.81
801. rxn04282 | (+)-Pulegone reductase | (+)-Isomenthone => 2 H+ + Pulegone | EC 1.3.1.81
802. rxn04283 | R06421 | (L)-alpha-Terpineol => Geranyldiphosphate | EC 4.2.3.-
803. rxn04290 | R06428 | dTDP-4-oxo-6-deoxy-D-glucose => H2O + dTDP 1-ester with (6R)-5,6-dihydro-4-hydroxy-6-methyl-5-oxo-2H-pyran | EC 4.2.1.-
804. rxn04308 | (2E,6E)-farnesyl-diphosphate:isopentenyl-diphosphate cistransferase (adding 8 isopentenyl units) | 7 Isopentenyldiphosphate + trans,trans,cis-Geranylgeranyl diphosphate => 7 PPi + Bactoprenyl diphosphate | EC 2.5.1.31
805. rxn04311 | R06450 | dTDP-D-mycaminose + Tylactone <=> H+ + dTDP + 5-O-beta-D-Mycaminosyltylactone | EC 2.4.1.316; dG'0 -4.7 +/- 0.7 kcal/mol (eQuilibrator)
806. rxn04312 | R06451 | dTDP-6-deoxy-D-allose + 5-O-beta-D-Mycaminosyltylonolide <=> H+ + dTDP + Demethyllactenocin | EC 2.4.1.317; dG'0 -5.5 +/- 0.7 kcal/mol (eQuilibrator)
807. rxn04313 | dTDP-L-mycarose:demethyllactenocin 4'-O-alpha-mycarosyltransferase | dTDP-L-mycarose + Demethyllactenocin <=> H+ + dTDP + Demethylmacrocin | EC 2.4.1.-
808. rxn04314 | R06453 | Acetyl-CoA + 6 Methylmalonyl-CoA <=> 7 CoA + 6 CO2 + 8,8a-Deoxyoleandolide
809. rxn04315 | R06454 | NADPH + O2 + 8,8a-Deoxyoleandolide => H2O + NADP + H+ + Oleandolide | EC 1.14.13.-
810. rxn04316 | R06455 | dTDP-L-olivose + Oleandolide <=> H+ + dTDP + L-Olivosyl-oleandolide | EC 2.4.1.-; dG'0 -4.0 +/- 0.7 kcal/mol (eQuilibrator)
811. rxn04317 | S-adenosyl-L-methionine:L-olivosyl-oleandolide B 3-O-methyltransferase | S-Adenosyl-L-methionine + L-Olivosyl-oleandolide <=> S-Adenosyl-homocysteine + H+ + L-Oleandrosyl-oleandolide | EC 2.1.1.239
812. rxn04318 | R06457 | dTDP-D-desosamine + L-Oleandrosyl-oleandolide <=> H+ + dTDP + Romicil | EC 2.4.1.-
813. rxn04322 | dTDP-3-dimethylamino-3,4,6-trideoxy-alpha-D-glucopyranose:narbonolide 3-dimethylamino-4,6-dideoxy-alpha-D-glucosyltransferase | dTDP-D-desosamine + Narbonolide <=> H+ + dTDP + Narbomycin | EC 2.4.1.277
814. rxn04325 | R06464 | NADPH + O2 + H+ + Narbomycin => H2O + NADP + Pikromycin
815. rxn04327 | (3S)-2,3-epoxy-2,3-dihydrosqualene mutase (cyclizing, lupeol-forming) | Squalene 2,3-oxide => Lupeol | EC 5.4.99.41
816. rxn04328 | R06467 | NADPH + O2 + 6,8a-Seco-6,8a-deoxy-5-oxoavermectin ''1a'' aglycone => H2O + NADP + H+ + 5-Oxoavermectin ''1a'' aglycone | EC 1.14.-.-
817. rxn04330 | (3S)-2,3-epoxy-2,3-dihydrosqualene mutase (cyclizing, beta-amyrin-forming) | Squalene 2,3-oxide => beta-Amyrin | EC 5.4.99.39
818. rxn04334 | R06473 | NADPH + H+ + 5-Oxoavermectin ''1a'' aglycone <=> NADP + Avermectin B1a aglycone | dG'0 -2.2 +/- 0.4 kcal/mol (eQuilibrator)
819. rxn04338 | R06477 | S-Adenosyl-L-methionine + Avermectin B1a aglycone <=> S-Adenosyl-homocysteine + H+ + Avermectin A1a aglycone | EC 2.1.1.-
820. rxn04351 | R06490 | dTDP-L-oleandrose + Avermectin A1a aglycone <=> H+ + dTDP + Avermectin A1a monosaccharide | EC 2.4.1.-; dG'0 -4.0 +/- 0.7 kcal/mol (eQuilibrator)
821. rxn04352 | R06491 | dTDP-L-oleandrose + Avermectin A1a monosaccharide <=> H+ + dTDP + Avermectin A1a | EC 2.4.1.-; dG'0 -4.0 +/- 0.7 kcal/mol (eQuilibrator)
822. rxn04364 | R06503 | Megalomicin A <=> Megalomicin B
823. rxn04365 | R06504 | Megalomicin A => Megalomicin C1
824. rxn04366 | R06505 | Megalomicin A <=> Megalomicin C2
825. rxn04367 | R06506 | Erythromycin C + dTDP-L-megosamine <=> H+ + dTDP + Megalomicin A | dG'0 -2.6 +/- 0.7 kcal/mol (eQuilibrator)
826. rxn04373 | (3R)-3-isopropenyl-6-oxoheptanoate:CoA ligase (AMP-forming) | ATP + CoA + (3R)-3-Isopropenyl-6-oxoheptanoate <=> PPi + AMP + (3R)-3-Isopropenyl-6-oxoheptanoyl-CoA | EC 6.2.1.-; dG'0 -2.8 +/- 0.4 kcal/mol (eQuilibrator)
827. rxn04379 | trans,trans-farnesyl-diphosphate diphosphate-lyase (cyclizing, vetispiradiene-forming) | Farnesyldiphosphate => PPi + Vetispiradiene | EC 4.2.3.21
828. rxn04389 | UDP-glucose:anthocyanidin 3-O-D-glucosyltransferase | UDP-glucose + Pelargonidin <=> UDP + H+ + Pelargonidin 3-glucoside | EC 2.4.1.115; dG'0 -18.4 +/- 0.5 kcal/mol (eQuilibrator)
829. rxn04392 | flavonoid,NADPH:oxygen oxidoreductase (3'-hydroxylating) | NADPH + O2 + H+ + Apigenin => H2O + NADP + Luteolin | EC 1.14.13.21
830. rxn04393 | flavonoid,NADPH:oxygen oxidoreductase (3'-hydroxylating) | NADPH + O2 + 2 H+ + Luteolin => H2O + NADP + Quercetin | EC 1.14.13.21
831. rxn04395 | leucocyanidin,2-oxoglutarate:oxygen oxidoreductase | O2 + 2-Oxoglutarate + cis-3,4-Leucopelargonidin => H2O + CO2 + Succinate + Aromadendrin | EC 1.14.11.19
832. rxn04411 | flavanone lyase (decyclizing) | Isoliquiritigenin => Liquiritigenin | EC 5.5.1.6
833. rxn04415 | formononetin,NADPH:oxygen oxidoreductase (2'-hydroxylating) | NADPH + O2 + H+ + Formononetin => H2O + NADP + 2'-Hydroformononetin | EC 1.14.13.53, 1.14.13.89
834. rxn04417 | vestitone:NADP+ oxidoreductase | NADPH + 2 H+ + 2'-Hydroformononetin <=> NADP + Vestitone | EC 1.3.1.45
835. rxn04419 | S-adenosyl-L-methionine:isoflavone 4'-O-methyltransferase | S-Adenosyl-L-methionine + Daidzein <=> S-Adenosyl-homocysteine + H+ + Formononetin | EC 2.1.1.212, 2.1.1.46
836. rxn04423 | cinnamaldehyde:NADP+ oxidoreductase (CoA-cinnamoylating) | NADPH + H+ + 5-Hydroxyferuloyl-CoA <=> NADP + CoA + 5-Hydroxyconiferaldehyde | EC 1.2.1.44; dG'0 1.6 +/- 0.4 kcal/mol (eQuilibrator)
837. rxn04424 | cinnamyl-alcohol:NADP+ oxidoreductase | NADPH + H+ + 5-Hydroxyconiferaldehyde <=> NADP + 5-Hydroxyconiferyl alcohol | EC 1.1.1.195; dG'0 -6.9 +/- 0.3 kcal/mol (eQuilibrator)
838. rxn04425 | cinnamyl-alcohol:NADP+ oxidoreductase | NADPH + H+ + Caffeyl aldehyde <=> NADP + Caffeyl alcohol | EC 1.1.1.195; dG'0 -6.9 +/- 0.3 kcal/mol (eQuilibrator)
839. rxn04426 | R06572 | NADPH + O2 + H+ + Ferulaldehyde => H2O + NADP + 5-Hydroxyconiferaldehyde | EC 1.14.13.-
840. rxn04427 | R06573 | NADPH + O2 + H+ + Coniferol => H2O + NADP + 5-Hydroxyconiferyl alcohol | EC 1.14.13.-
841. rxn04428 | caffeic aldehyde:3,4-dihydroxy-trans-cinnamate 3-O-methyltransferase | S-Adenosyl-L-methionine + Caffeyl aldehyde <=> S-Adenosyl-homocysteine + H+ + Ferulaldehyde | EC 2.1.1.68
842. rxn04429 | S-adenosyl-L-methionine:3,4-dihydroxy-trans-cinnamate 3-O-methyltransferase | S-Adenosyl-L-methionine + Caffeyl alcohol <=> S-Adenosyl-homocysteine + H+ + Coniferol | EC 2.1.1.68
843. rxn04430 | S-adenosyl-L-methionine:3,4-dihydroxy-trans-cinnamate 3-O-methyltransferase | S-Adenosyl-L-methionine + 5-Hydroxyconiferaldehyde <=> S-Adenosyl-homocysteine + H+ + Sinapaldehyde | EC 2.1.1.68
844. rxn04431 | S-adenosyl-L-methionine:3,4-dihydroxy-trans-cinnamate 3-O-methyltransferase | S-Adenosyl-L-methionine + 5-Hydroxyconiferyl alcohol <=> S-Adenosyl-homocysteine + H+ + Sinapyl alcohol | EC 2.1.1.68